Reaction: H+ + NADPH + O2 + Geraniol <-> H2O + NADP+ + 10-Hydroxygeraniol (SABIO-RK)

Catharanthus roseus: geraniol 8-hydroxylase (EC 1.14.14.83), CYP76B6 (Q8VWZ7). Source: Functional expression of geraniol 10-hydroxylase reveals its dual function in the biosynthesis of terpenoid and phenylpropanoid (PMID 21504162).
  - H+ + Geraniol + NADPH + O2 => H2O + NADP+ + 10-Hydroxygeraniol